Organism: Homo sapiens

Complexes listed under this subunit:
[this subunit] x2 [PDB; PDB:6uma, PDB:8r5b, PDB:6umb, PDB:7y3a, PDB:8r5d]

Subunit: TRIM7